Molybdopterin biosynthesis in Aspergillus fumigatus (strain ATCC MYA-4609 / CBS 101355 / FGSC A1100 / Af293) (Neosartorya fumigata)

Class: Cofactor biosynthesis

Member: Molybdopterin synthase catalytic subunit, gene cnxH, UniProt Q4WWW9, EC 2.8.1.12
  2 [molybdopterin-synthase sulfur-carrier protein]-C-terminal-Gly-aminoethanethioate + cyclic pyranopterin phosphate + H2O = molybdopterin + 2 [molybdopterin-synthase sulfur-carrier protein]-C-terminal Gly-Gly + 2 H(+) [RHEA:26333]
  Location: Cytoplasm
  Evidence for the pathway: by sequence model
Member: Molybdenum cofactor sulfurase, gene hxB, UniProt Q4WPE6, EC 2.8.1.9
  Mo-molybdopterin + L-cysteine + AH2 = thio-Mo-molybdopterin + L-alanine + A + H2O [RHEA:42636]
  Cofactors: pyridoxal 5'-phosphate
  Function: Sulfurates the molybdenum cofactor. Sulfation of molybdenum is essential for xanthine dehydrogenase (XDH) and aldehyde oxidase (ADO) enzymes in which molybdenum cofactor is liganded by 1 oxygen and 1 sulfur atom in active form.
  Evidence for the pathway: by similarity
Member: Adenylyltransferase and sulfurtransferase uba4, gene uba4, UniProt Q4WV19, EC 2.7.7.80, 2.8.1.11
  [molybdopterin-synthase sulfur-carrier protein]-C-terminal Gly-Gly + ATP + H(+) = [molybdopterin-synthase sulfur-carrier protein]-C-terminal Gly-Gly-AMP + diphosphate [RHEA:43616]
  [molybdopterin-synthase sulfur-carrier protein]-C-terminal Gly-Gly-AMP + S-sulfanyl-L-cysteinyl-[cysteine desulfurase] + AH2 = [molybdopterin-synthase sulfur-carrier protein]-C-terminal-Gly-aminoethanethioate + L-cysteinyl-[cysteine desulfurase] + A + AMP + 2 H(+) [RHEA:48612]
  Cofactors: Zn(2+)
  Location: Cytoplasm, cytosol
  Evidence for the pathway: by sequence model
